MNXR120070: RXN-2122.c

Reaction: Octadec-9-ene-1,18-dioic-acid (MNXM12511) + H(+) (MNXM1) + NADPH (MNXM738702) = NADP(+) (MNXM5) + 18-oxooleic acid (MNXM6651) + H2O (WATER)
Mass and charge balanced.
EC numbers: 1.2.1; 1.2.1.-

The same reaction in each source database:
- MetaCyc RXN-16417: 18-oxo-oleate + NADP+ + H2O => alpha,omega-9Z-octadecenedioate + NADPH + 2 H+
- ModelSEED rxn23773 (RXN-2122.c): H2O + NADP + 18-Oxooleate = NADPH + 2 H+ + Octadec-9-ene-1,18-dioic-acid
